PRKCZ: pathway-derived functional interactions
Reactome functional interaction network. Organism: Homo sapiens.

PRKCZ acts on [activation] CHUK, DLG1, ERC1, GSK3B, IKBKB, IKBKG, LNPEP, MAPK1, MAPK10, MAPK8, MAPK9, NFATC1, NFATC2, NFATC3, PEBP1, RAF1, SLC2A4, TIAM1, VAMP2.
PRKCZ acts on [catalysis] ADAM17, GRIN1, GRIN2A, GRIN2B, GRIN2C, GRIN2D, GRIN3A, NCF1, NCF2, NCF4, PIN1, SPHK1.
PRKCZ acts on and is inhibited (-) by [activation, inhibition, same complex, shared input] NTRK1.
PRKCZ acts on and is inhibited (-) by [activation, inhibition] ASIP.
PRKCZ inhibits (-) [inhibition] NFKBIA.
PRKCZ is acted on by [activation, catalysis, same complex, shared input] PDPK1.
PRKCZ is acted on by [activation, same complex, shared input] CDC42.
PRKCZ is acted on by [activation] GAB2, GRB14, GRB2, IL2, IL2RA, IL2RB, IL2RG, INS, INSR, JAK1, JAK3, LCK, PIK3CA, PIK3R1, PTPN11, RHOQ, ROCK1, ROCK2, SHC1, SOS1, SRC, TBXA2R, TRIP10.
PRKCZ is acted on by [catalysis] CHRM1, CHRM2, CHRM3, CHRM4, CHRM5.
PRKCZ is functionally linked, without direction, to [activation, inhibition] AKT1, NFKB1, RELA.
PRKCZ is functionally linked, without direction, to [same complex, same reaction] RHOA.
PRKCZ is functionally linked, without direction, to [same complex, shared input] FKBP1A, HRAS, IRAK1, KIRREL1, KRAS, NGFR, NPHS1, NRAS, PAWR, RIPK1, RIPK2, RPS27A, SMURF1, SQSTM1, TGFB1, TGFBR1, TGFBR2, TNF, TNFRSF1A, TRADD, TRAF2, TRAF6, UBA52, UBB, UBC.
PRKCZ is functionally linked, without direction, to [same complex] ARHGEF18, CDH1, CGN, CTNNA1, CTNNB1, F11R, F2RL2, NUMB, PARD3, PARD6A.
PRKCZ is functionally linked, without direction, to [same reaction] CALM3, FLNA, FZD2, MAP2K4, ROR2, WNT5A.
PRKCZ is inhibited by (-) [inhibition, same complex, shared input] NGF.